Curated chemical-gene interactions, Comparative Toxicogenomics Database
Organism: Rattus norvegicus

The compound results in increased expression of mRNA:
- Crhr1, Hcn4, Kif3c, Slc6a8, Vps52, Wee1 (PMID 16556975)

The compound results in decreased expression of mRNA:
- Cblb, Fyn, Slc32a1, Tas2r107 (PMID 16556975)

Interactions in context:
- [the compound co-treated with Deoxycholic Acid] results in increased expression of ALDH1A2 mRNA (PMID 16556975)
- [the compound co-treated with Deoxycholic Acid] results in increased expression of ARNT2 mRNA (PMID 16556975)
- [the compound co-treated with Deoxycholic Acid] results in increased expression of ATP6V1F mRNA (PMID 16556975)
- [the compound co-treated with Deoxycholic Acid] results in increased expression of CSF1R mRNA (PMID 16556975)
- [the compound co-treated with Deoxycholic Acid] results in increased expression of CYP4A8 mRNA (PMID 16556975)
- [[the compound results in increased abundance of Magnesium] co-treated with [Sodium Selenite results in increased abundance of Selenium]] inhibits the reaction [Dietary Fats results in increased expression of GPT protein] (PMID 30031400)
- [the compound co-treated with Deoxycholic Acid] results in increased expression of GRK2 mRNA (PMID 16556975)
- [[the compound results in increased abundance of Magnesium] co-treated with [Sodium Selenite results in increased abundance of Selenium]] inhibits the reaction [Dietary Fats results in increased expression of HMGCR mRNA] (PMID 30031400)
- [the compound co-treated with Deoxycholic Acid] results in increased expression of HOXA1 mRNA (PMID 16556975)
- [the compound co-treated with Deoxycholic Acid] results in increased expression of KCNC1 mRNA (PMID 16556975)
- [[the compound results in increased abundance of Magnesium] co-treated with [Sodium Selenite results in increased abundance of Selenium]] inhibits the reaction [Dietary Fats results in decreased expression of LCAT mRNA] (PMID 30031400)
- [the compound co-treated with Deoxycholic Acid] results in increased expression of LPL mRNA (PMID 16556975)
- [the compound co-treated with Deoxycholic Acid] results in increased expression of MDH1 mRNA (PMID 16556975)
- [the compound co-treated with Deoxycholic Acid] results in increased expression of MDH2 mRNA (PMID 16556975)
- [the compound co-treated with Deoxycholic Acid] results in increased expression of NR1D2 mRNA (PMID 16556975)
- [[the compound results in increased abundance of Magnesium] co-treated with [Sodium Selenite results in increased abundance of Selenium]] affects the reaction [Dietary Fats results in increased expression of NR1H3 mRNA] (PMID 30031400)
- [the compound co-treated with Deoxycholic Acid] results in increased expression of PAK1 mRNA (PMID 16556975)
- [the compound co-treated with Deoxycholic Acid] results in increased expression of PGAP2 mRNA (PMID 16556975)
- [the compound co-treated with Deoxycholic Acid] results in increased expression of PRKAR1A mRNA (PMID 16556975)
- [the compound co-treated with Deoxycholic Acid] results in increased expression of PRKCA mRNA (PMID 16556975)
- [the compound co-treated with Deoxycholic Acid] results in increased expression of PTGES mRNA (PMID 16556975)
- [the compound co-treated with Deoxycholic Acid] results in increased expression of PTPN2 mRNA (PMID 16556975)
- [the compound co-treated with Deoxycholic Acid] results in increased expression of RARA mRNA (PMID 16556975)
- [the compound co-treated with Deoxycholic Acid] results in increased expression of RXRG mRNA (PMID 16556975)
- [the compound co-treated with Deoxycholic Acid] results in increased expression of SEMA6C mRNA (PMID 16556975)
- [the compound co-treated with Deoxycholic Acid] results in increased expression of SIRPA mRNA (PMID 16556975)
- [the compound co-treated with Deoxycholic Acid] results in increased expression of SLC15A2 mRNA (PMID 16556975)
- [the compound co-treated with Deoxycholic Acid] results in increased expression of SLC22A8 mRNA (PMID 16556975)
- [[the compound results in increased abundance of Magnesium] co-treated with [Sodium Selenite results in increased abundance of Selenium]] inhibits the reaction [Dietary Fats results in increased expression of SREBF1 mRNA] (PMID 30031400)
- [the compound co-treated with Deoxycholic Acid] results in increased expression of SSTR3 mRNA (PMID 16556975)
- [the compound co-treated with Deoxycholic Acid] results in increased expression of UBE2I mRNA (PMID 16556975)
- [the compound co-treated with Deoxycholic Acid] results in increased expression of VAMP2 mRNA (PMID 16556975)
- [the compound co-treated with Deoxycholic Acid] results in increased expression of VAX2 mRNA (PMID 16556975)

Effects on cell and tissue processes:
- [ammonium 2,3,3,3-tetrafluoro-2-(heptafluoropropoxy)-propanoate affects carboxylic acid metabolic process] which results in increased abundance of the compound, in Liver (PMID 38583503)
- [Indomethacin affects carboxylic acid metabolic process] which results in decreased abundance of the compound, in Kidney (PMID 36868495)
- [[the compound results in increased abundance of Magnesium] co-treated with [Sodium Selenite results in increased abundance of Selenium]] inhibits the reaction [Dietary Fats results in increased cholesterol biosynthetic process], in Serum (PMID 30031400)
- [[the compound results in increased abundance of Magnesium] co-treated with [Sodium Selenite results in increased abundance of Selenium]] inhibits the reaction [Dietary Fats results in increased cholesterol biosynthetic process], in Liver (PMID 30031400)
- [colistinmethanesulfonic acid affects D-gluconate metabolic process] which results in decreased abundance of the compound, in Kidney (PMID 35189178)
- [colistinmethanesulfonic acid affects D-gluconate metabolic process] which results in decreased abundance of the compound, in Liver (PMID 35189178)
- [paclobutrazol affects D-gluconate metabolic process] which results in increased abundance of the compound, in Urine (PMID 35298131)
- [[the compound results in increased abundance of Magnesium] co-treated with [Sodium Selenite results in increased abundance of Selenium]] inhibits the reaction [Dietary Fats results in increased lipid catabolic process], in Serum (PMID 30031400)
- [[the compound results in increased abundance of Magnesium] co-treated with [Sodium Selenite results in increased abundance of Selenium]] inhibits the reaction [Dietary Fats results in increased lipid droplet formation], in Liver (PMID 30031400)
- [[the compound results in increased abundance of Magnesium] co-treated with [Sodium Selenite results in increased abundance of Selenium]] inhibits the reaction [Dietary Fats results in increased triglyceride biosynthetic process], in Serum (PMID 30031400)

Compound: gluconic acid (MeSH C030691)
